Organism: Haemophilus influenzae (strain ATCC 51907 / DSM 11121 / KW20 / Rd)

Sub-pathway: CDP-diacylglycerol from sn-glycerol 3-phosphate
Step 1 of 3: Glycerol-3-phosphate acyltransferase, gene plsB (HI_0748), UniProt P44857, EC 2.3.1.15
  sn-glycerol 3-phosphate + an acyl-CoA = a 1-acyl-sn-glycero-3-phosphate + CoA [RHEA:15325]
  Location: Cell inner membrane; Peripheral membrane protein; Cytoplasmic side
Step 2 of 3: 1-acyl-sn-glycerol-3-phosphate acyltransferase, gene plsC (HI_0734), UniProt P44848, EC 2.3.1.51
  a 1-acyl-sn-glycero-3-phosphate + an acyl-CoA = a 1,2-diacyl-sn-glycero-3-phosphate + CoA [RHEA:19709]
  Location: Cell inner membrane; Peripheral membrane protein
Step 3 of 3: Phosphatidate cytidylyltransferase, gene cdsA (HI_0919), UniProt P44937, EC 2.7.7.41
  a 1,2-diacyl-sn-glycero-3-phosphate + CTP + H(+) => a CDP-1,2-diacyl-sn-glycerol + diphosphate [RHEA:16229]
  Location: Cell inner membrane; Multi-pass membrane protein
  Function: Transferase that catalyzes the synthesis of a CDP-diacylglycerol (CDP-DAG), the activated form of a phosphatidate.
  Evidence for the pathway: by similarity

Pathway: CDP-diacylglycerol biosynthesis (phospholipid metabolism) in Haemophilus influenzae (strain ATCC 51907 / DSM 11121 / KW20 / Rd).
